Data on one enzyme class from the literature (BRENDA)
Reaction: endonucleolytic cleavage to nucleoside 3'-phosphates and 3'-phosphooligonucleotide end-products

Natural substrates and products:
- DNA + H2O -> ?; Aspergillus oryzae [Kato 1968a, Kato 1968b]

Substrates and products:
- DNA + H2O -> 3'-phosphopolynucleotide + 3'-phosphooligonucleotide; Aspergillus oryzae [Kato 1968a]
- DNA + H2O -> 3'-phosphopolynucleotide + 3'-phosphooligonucleotide (product: attacks preferentially the dG-p-dG and dG-p-dA bonds, most active at the alkaline side); Aspergillus oryzae [Kato 1968b]

Metals and ions:
- Mg2+ (30% activation at 0.02 M and 10% activation at 0.001 M); Aspergillus oryzae [Kato 1968a]

Inhibitors (-):
- EDTA (90% inhibition at 0.001 M); Aspergillus oryzae [Kato 1968a]

Specific activity:
- 49.7 U, reducing absorbance at 260 nm/h/mg DNA digested; Aspergillus oryzae [Kato 1968a]

Source tissue:
- mycelium; Aspergillus oryzae [Kato 1968a, Kato 1968b]

pH optimum:
- 8.5-9.5; Aspergillus oryzae [Kato 1968a]

Stability:
- inactivation up to 45øC; Aspergillus oryzae [Kato 1968a]

Storage:
- -5°C in polyethylen glycol or glycerol for 3 weeks; Aspergillus oryzae [Kato 1968a]

Purification:
- 2fold fractionation on DEAE-cellulose with NaCL gradient elution, gel filtration on sephadex G-50; Aspergillus oryzae [Kato 1968a]

Enzyme: EC 3.1.22.2: Aspergillus deoxyribonuclease K1.
Class: Hydrolases > Acting on ester bonds > Endodeoxyribonucleases producing 3'-phosphomonoesters
Protein:
- Aspergillus oryzae [Kato 1968a, Kato 1968b]

References:
[Kato 1968a] Kato, M.; Ikeda, Y. On the deoxyribonucleases, K1 and K2, isolated from mycelia of Aspergillus oryzae. I. Isolation and purification of DNases K1 and K2 (1968), J. Biochem., 64, 321-328.
[Kato 1968b] Kato, M.; Ikeda, Y. The two deoxyribonucleases, K1 and K2, isolated from mycelia of Aspergillus oryzae. II. Determination of 5´- and 3´-termini of the DNA fragments produced by DNases K1 and K2 (1968), J. Biochem., 64, 329-334.